Tnfsf11 (MGI:MGI:1100089)
GO-CAM causal activity model. Organism: Mus musculus.

Annotated activities:
- Tnfsf11 has identical protein binding; input Tnfsf11 [physical interaction: PMID 11859102]
- Tnfsf11 acts causally upstream of or within calcium ion homeostasis [genetic interaction: PMID 21982707]
- Tnfsf11 acts causally upstream of or within positive regulation of gene expression [direct assay: PMID 19715671]
- Tnfsf11 acts causally upstream of or within positive regulation of JNK cascade [genetic interaction: PMID 22073305]
- Tnfsf11 acts causally upstream of or within tooth eruption [mutant phenotype: PMID 26234751]
- Tnfsf11 acts causally upstream of or within cellular response to leukemia inhibitory factor [expression pattern: PMID 20439489]
- Tnfsf11 acts causally upstream of or within lymph node development [author statement supported by traceable reference: PMID 10687308]
- Tnfsf11 acts causally upstream of or within bone development [mutant phenotype: PMID 26234751]
- Tnfsf11 acts causally upstream of or within ossification [mutant phenotype: PMID 9950424]
- Tnfsf11 acts causally upstream of or within mammary gland epithelial cell proliferation (occurs in mammary gland alveolus; acts on population of epithelial cell) [mutant phenotype: PMID 11051546]
- Tnfsf11 acts causally upstream of or within positive regulation of osteoclast differentiation [direct assay, genetic interaction: PMID 15724149, PMID 21982707]
- Tnfsf11 acts causally upstream of or within bone resorption [direct assay: PMID 12490655]
- Tnfsf11 acts causally upstream of or within osteoclast differentiation (occurs in bone marrow macrophage) [direct assay: PMID 17442941]
- Tnfsf11 acts causally upstream of or within osteoclast differentiation (occurs in liver; results in acquisition of features of osteoclast) [genetic interaction: PMID 15485831]
- Tnfsf11 acts causally upstream of or within positive regulation of osteoclast development [direct assay: PMID 22437732]
- Tnfsf11 acts causally upstream of or within tumor necrosis factor-mediated signaling pathway [direct assay: PMID 18269914]
- Tnfsf11 acts causally upstream of or within positive regulation of gene expression (input Fos) [direct assay: PMID 17442941]
- Tnfsf11 acts causally upstream of or within positive regulation of phosphatidylinositol 3-kinase/protein kinase B signal transduction [mutant phenotype: PMID 11051546]
- Tnfsf11 acts causally upstream of or within animal organ morphogenesis [mutant phenotype: PMID 9950424]
- Tnfsf11 acts causally upstream of or within osteoclast differentiation [direct assay: PMID 14662855]
- Tnfsf11 acts causally upstream of or within paracrine signaling [direct assay: PMID 24190884]
- Tnfsf11 acts causally upstream of or within osteoclast proliferation [direct assay: PMID 22451653]
- Tnfsf11 acts causally upstream of or within regulation of osteoclast differentiation [direct assay: PMID 12490655]
- Tnfsf11 acts causally upstream of or within obsolete regulation of actin binding [direct assay: PMID 19715671]
- Tnfsf11 acts causally upstream of or within mammary gland alveolus development (results in development of mammary gland alveolus) [mutant phenotype: PMID 11051546]
- Tnfsf11 acts causally upstream of or within osteoclast development [direct assay: PMID 21841309]
- Tnfsf11 has protein binding; input Tnfsf11 [physical interaction: PMID 11859102]
- Tnfsf11 has receptor ligand activity; part of positive regulation of canonical NF-kappaB signal transduction [direct assay: PMID 19298785]